EC 3.4.22.B28: calpain 8 (BRENDA)
Reaction: broad endopeptidase specificity
Class: Hydrolases > Acting on peptide bonds (peptidases) > Cysteine endopeptidases
Synonyms: calpain, calpain 8/nCL-2, calpain-8a, CAPN 8, More, nCL-2, nCL-2', nCL-2/calpain 8, stomach specific calpain nCL-2, stomach-specific calpain

Hata, S.; Nishi, K.; Kawamoto, T.; lee, H.; Kawahara, H.; Maeda, T.; Shintani, Y.; Sorimachi, H.; Suzuki, K. Both the conserved and unique gene structure of stomach-specific calpains reveal processes of calpain gene evolution (2001), J. Mol. Evol., 53, 191-203.
Organisms: Mus musculus
Protein: Capn8 (Q91VA3)
Substrates and products: peptide + H2O -> hydrolyzed peptide
Source tissue: stomach
Cloning: nCL-2 and nCL-2' are generated by alternative splicing of the same gene Capn8

Braun, C.; Engel, M.; Theisinger, B.; Welter, C.; Seifert, M. CAPN 8: isolation of a new mouse calpain-isoenzyme (1999), Biochem. Biophys. Res. Commun., 260, 671-675.
Organisms: Mus musculus
Natural substrates and products: peptide + H2O -> hydrolyzed peptide (specific regulatory function of the enzyme in digestive tract)
Substrates and products: peptide + H2O -> hydrolyzed peptide
Source tissue: brain (high activity); digestive tract (high activity); heart; kidney; kidney (high activity); liver; lung (diaphragm); ovary; pleura; skeletal muscle; skin; spleen

Hata, S.; Koyama, S.; Kawahara, H.; Doi, N.; Maeda, T.; Toyama-Sorimachi, N.; Abe, K.; Suzuki, K.; Sorimachi, H. Stomach-specific calpain, nCL-2, localizes in mucus cells and proteolyzes the beta-subunit of coatomer complex, beta-COP (2006), J. Biol. Chem., 281, 11214-11224.
Organisms: Mus musculus, Rattus norvegicus
Substrates and products: beta-subunit of the coat protein + H2O -> ? (30°C, 5 mM Ca2+) [Mus musculus]
Activators (+): Ca2+ [Mus musculus]
Inhibitors (-): calpain inhibitor I (0.010 mM) [Mus musculus]; calpeptin (0.010 mM) [Mus musculus]; E64c (0.050 mM) [Mus musculus]; MG132 (0.010 mM) [Mus musculus]
Localisation: cell surface (mucous cells) [Mus musculus, Rattus norvegicus]; Golgi apparatus (COS7 cells) [Mus musculus, Rattus norvegicus]
Source tissue: duodenum [Mus musculus, Rattus norvegicus]; gastric mucosa (in the gastric epithelium) [Mus musculus, Rattus norvegicus]; intestinal mucosa (mucous-secreting goblet cell in the duodenum) [Rattus norvegicus]; intestinal mucosa (mucus-secreting goblet cell in the duodenum) [Mus musculus]; stomach [Mus musculus, Rattus norvegicus]
Subunits: monomer (two-hybrid assay) [Mus musculus]
Cloning: expression in Escherichia coli [Mus musculus]
Purification: recombinant protein from Escherichia coli [Mus musculus]
Names used: calpain [Mus musculus, Rattus norvegicus]; calpain-8a [Mus musculus, Rattus norvegicus]; nCL-2 [Mus musculus, Rattus norvegicus]

Hata, S.; Doi, N.; Kitamura, F.; Sorimachi, H. Stomach-specific calpain, nCL-2/calpain 8, is active without calpain regulatory subunit and oligomerizes through C2-like domains (2007), J. Biol. Chem., 282, 27847-27856.
Organisms: Mus musculus
Substrates and products: calpain 8 + H2O -> ? (one of the autolysis sites is between Ala5 and Ala6)
Metals and ions: Ca2+ (Ca2+-dependent activity, with half-maximal activity at about 0.3 mM Ca2+)
Source tissue: stomach (nCL-2/calpain 8 is predominantly expressed in the stomach, where it appears to be involved in membrane trafficking in the gastric surface mucus cells)
Subunits: monomer (stomach-specific calpain, nCL-2/calpain 8, is active without calpain regulatory subunit and oligomerizes through C2-like domains. nCL-2 exists in both monomeric and homo-oligomeric forms, but not as a heterodimer with 30K or 30K-2, and that the oligomerization occurs through domains other than the 5EF-hand domain IV, most probably through domain III); oligomer (stomach-specific calpain, nCL-2/calpain 8, is active without calpain regulatory subunit and oligomerizes through C2-like domains. nCL-2 exists in both monomeric and homo-oligomeric forms, but not as a heterodimer with 30K or 30K-2, and that the oligomerization occurs through domains other than the 5EF-hand domain IV, most probably through domain III)
pH optimum: 6
Temperature optimum: 20 °C (optimal temperature for nCL-2 activity is 20°C. The time courses of nCL-2 activity at various temperatures shows that the initial rates are maximal at 30-37°C, whereas maximal activity is achieved at 15°C)
Cloning: expressed in Escherichia coli
Purification: recombinant enzyme
Names used: nCL-2/calpain 8

Raveendran, N.N.; Silver, K.; Freeman, L.C.; Narvaez, D.; Weng, K.; Ganta, S.; Lillich, J.D. Drug-induced alterations to gene and protein expression in intestinal epithelial cell 6 cells suggest a role for calpains in the gastrointestinal toxicity of nonsteroidal anti-inflammatory agents (2008), J. Pharmacol. Exp. Ther., 325, 389-399.
Organisms: Rattus norvegicus
Source tissue: IEC-6 cell (NS-398 decreases the expression of mRNA for calpain 8. Both NS-398 and indomethacin, but not SC-560, decrease the protein expression of calpains 8)

Hata, S.; Abe, M.; Suzuki, H.; Kitamura, F.; Toyama-Sorimachi, N.; Abe, K.; Sakimura, K.; Sorimachi, H. Calpain 8/nCL-2 and calpain 9/nCL-4 constitute an active protease complex, G-calpain, involved in gastric mucosal defense (2010), PLoS Genet., 6, e1001040.
Organisms: Mus musculus
Protein: Capn8 (Q91VA3)
Natural substrates and products: calpain 8/nCL-2 and calpain 9/nCL-4 constitute an active protease complex, G-calpain, in which both molecules are essential for activity, and that is involved in gastric mucosal defense. Calpains 8 and 9 are regulated differently from each other and from conventional calpains and, thus, have potentially important, specific functions in the gastrointestinal tract. Calpains 8 and 9 are molecular chaperones for each other, overview
Metals and ions: Ca2+ (dependent on)
Function: physiological function (calpain 8 is involved in vesicle trafficking between endoplasmic reticulum and Golgi. Calpain 8/nCL-2 is also involved in the mucosal defense against stress-induced gastropathies)
Localisation: cytosol
Source tissue: mucosa (gastric); stomach (calpain 8/nCL-2 is predominantly expressed in the gastrointestinal tract and is restricted to the gastric surface mucus cells in the stomach)
Variants: generation of Capn8-/- mice, that are fertile and whose gastric mucosae appears normal. However, the mutant mice are susceptible to gastric mucosal injury induced by ethanol administration, and the Capn8-/- stomach shows significant decreases in both calpains 9 and 8, and the same was true for Capn9-/-. Effects of calpain 8 deficiency on mucous granule formation and secretion, overview
Subunits: enzyme domain structure with prodomain, protease domain, C2-like domain, and 5EF-hand domain
Names used: calpain 8/nCL-2; calpains constitute a superfamily of Ca2+-dependent cysteine proteases

Peng, P.; Wu, W.; Zhao, J.; Song, S.; Wang, X.; Jia, D.; Shao, M.; Zhang, M.; Li, L.; Wang, L.; Duan, F.; Zhao, R.; Yang, C.; Wu, H.; Zhang, J.; Shen, Z.; Ruan, Y.; Gu, J. Decreased expression of Calpain-9 predicts unfavorable prognosis in patients with gastric cancer (2016), Sci. Rep., 6, 29604.
Organisms: Homo sapiens
Protein: CAPN9 (O14815), CAPN8 (A6NHC0)
Application: medicine (calpain-9 is generally decreased in gastric cancer cell lines and primary tumor tissues, while calpain-8 expression is not significantly altered. Calpain-9, but not calpain-8, induces cell cycle arrest at the G1 phase and cellular apoptosis in gastric cancer cells); medicine (calpain-9 is generally decreased in gastric cancer cell lines and primary tumor tissues, while calpain-8 expression is not significantly altered. Calpain-9 induces cell cycle arrest in the G1 phase and cellular apoptosis in vitro, and it attenuates the growth of subcutaneous tumor xenografts in vivo. Low expression of calpain-9 is positively associated with male sex, late T stage, lymph node metastasis, and advanced TNM stage (tumor, node, metastasis). Calpain-9 is an independent prognostic factor for poor prognosis, and combining calpain-9 with TNM stage generates a better predictive model for patient outcomes)
Names used: Capn8; CAPN9